Aminosugars metabolism

Organism: Cryptosporidium muris RN66
Source: Library of Apicomplexan Metabolic Pathways (LAMP)

The metabolic pathway of aminosugars metabolism in Cryptosporidium species is same as the pathway in Toxoplasma gondii. Cryptosporidium muris possesses gene orthologs for all the enzymes present in T. gondii. The enzyme 2.3.1.4 missing in Plasmodium falciparum and T. gondii is also missing in C. muris. This pathway is important for the post-translational modification, N-linked glycosylation of proteins. N-linked glycosylation is the attachment of oligosaccharide chains to Asn in the tripeptide sequence Asn-X-Ser/Thr (X - any amino acid except Pro) of proteins and this facilitates the correct folding of some proteins.

Sources and fates of metabolites:
- substrate D-Fructose-6P, from Glycolysis
- substrate L-glutamine, from Glutamate metabolism
- product L-glutamate, used in Glutamate metabolism
- substrate UTP, from Pyrimidine metabolism
- substrate Dolichyl phosphate, from N-glycan biosynthesis
- product Dolichyl pyrophosphate, used in N-glycan biosynthesis

Enzymes:
- Glucosamine-phosphate N-acetyltransferase; EC Number: 2.3.1.4; Gene id: Missing in annotation
- Dolichyl-diphosphooligosaccharide-protein glycotransferase; EC Number: 2.4.1.119; Gene id: CMU_007850
- Dolichyl-diphosphooligosaccharide-protein glycotransferase; EC Number: 2.4.1.119; Gene id: CMU_013170
- UDP-GlcNAc:dolichyl-pyrophosphoryl-GlcNAc GlcNAc transferase; EC Number: 2.4.1.141; Gene id: CMU_005550
- Glutamine-fructose-6-phosphate transaminase; EC Number: 2.6.1.16; Gene id: CMU_019860
- UDP-N-acetylglucosamine diphosphorylase; EC Number: 2.7.7.23; Gene id: CMU_012960
- UDP-N-acetylglucosamine-dolichyl-phosphate N-acetylglucosaminephosphotransferase; EC Number: 2.7.8.15; Gene id: CMU_039560
- Phosphoacetylglucosamine mutase; EC Number: 5.4.2.3; Gene id: CMU_018450
